ATP6V1A (Homo sapiens): relations recorded in Comparative Toxicogenomics Database
Gene-to-gene relations here were derived automatically, often by joining two papers through a shared chemical. They need not mean that one gene acts on the other.

ATP6V1A has its expression controlled by TNF.
ATP6V1A has its state changed by OGA.
ATP6V1A is affected by 17beta-estradiol [PMID 17404688, 22217510]; 2,6-di-tert-butyl-4-methylphenol [PMID 12470298]; 3-chloropropane-1,2-diol [PMID 32702505, 34812491]; Arsenic Trioxide [PMID 20458559]; Bisphenol B [PMID 34186270]; CGP 52608 [PMID 28238834]; Cuprizon [PMID 34122009]; Mercury [PMID 16823088]; Resveratrol [PMID 23557933]; Vanadium [PMID 19000753]; aflatoxin B1 [PMID 27153756]; all-trans-retinoic acid [PMID 15498508, 16054129]; aristolochic acid A [PMID 33212167]; benzo[a]pyrene [PMID 30157460]; benzo[a]pyrene diol epoxide I [PMID 20018196]; bisphenol A [PMID 28641223, 29275510, 31601247, 34186270]; butylated hydroxyanisole [PMID 12470298]; cadmium dichloride [PMID 24527689, 26472689, 30030080]; calcitriol [PMID 12798352]; cannabidiol [PMID 34122009]; clozapine [PMID 34122009]; cobalt dichloride [PMID 17553155, 19376846]; copper(II) oxide [PMID 22077320]; copper(II) sulfate [PMID 19549813]; cyclosporin A [PMID 19770486, 20106945, 27989131].
ATP6V1A is affected by deoxynivalenol [PMID 33890134]; doxorubicin [PMID 29803840]; enzyme inhibitor [PMID 23301498]; ginsenoside Rb1 [PMID 34812491]; ivermectin [PMID 32959892]; leflunomide [PMID 28988120]; nickel atom [PMID 23195993]; nickel sulfate [PMID 18651567]; norethisterone acetate [PMID 22217510]; progesterone [PMID 17404688]; rotenone [PMID 31648047]; tamibarotene [PMID 15498508]; temozolomide [PMID 31758290]; tert-butyl hydroperoxide [PMID 15336504]; testosterone enanthate [PMID 17440010]; trichostatin A [PMID 28542535]; uranium atom [PMID 15672453]; valproic acid [PMID 15901671, 23179753, 25979313, 27188386, 29154799]; vorinostat [PMID 27188386].
ATP6V1A is in a complex with RORA.